Participants:
- 2-(5Z,8Z,11Z,14Z-eicosatetraenoyl)-glycerol [2-arachidonoylglycerol]: CHEBI:52392; formula C23H38O4, charge 0; SMILES CCCCC/C=C\C/C=C\C/C=C\C/C=C\CCCC(=O)OC(CO)CO
- O2 [dioxygen]: CHEBI:15379; formula O2, charge 0; SMILES O=O
- 2-[12-hydroperoxy-(5Z,8Z,10E,14Z)-eicosatetraenoyl]-glycerol [12-HPETE 2-glyceryl ester]: CHEBI:146254; formula C23H38O6, charge 0; SMILES CCCCC/C=C\CC(/C=C/C=C\C/C=C\CCCC(=O)OC(CO)CO)OO
Reaction SMILES (left to right): [H]C(CO)(CO)OC(=O)CCC/C=C\C/C=C\C/C=C\C/C=C\CCCCC.O=O>>CCCCC/C=C\CC(/C=C/C=C\C/C=C\CCCC(=O)OC(CO)CO)OO
Status: approved, chemically balanced.

Enzymes curated in Swiss-Prot (2 proteins, 2 organisms):
- Homo sapiens (Human): ALOX15B, Polyunsaturated fatty acid lipoxygenase ALOX15B (O15296; physiological direction left-to-right; experimental; PMID:11956198)
- Rattus norvegicus (Rat): Alox15b, Polyunsaturated fatty acid lipoxygenase ALOX15B (Q8K4F2; physiological direction left-to-right; by similarity)

Literature: PMID:11956198

These participants make up RHEA:63224: 2-(5Z,8Z,11Z,14Z-eicosatetraenoyl)-glycerol + O2 = 2-[12-hydroperoxy-(5Z,8Z,10E,14Z)-eicosatetraenoyl]-glycerol
